Pathway figure: Th1 cell differentiation involves several positive feedback loops consisting of the IL-12-IL-12RB2-STAT4-T-bet-Il12rb2 and IFN-Gamma-STAT1-T-bet-Ifng pathways
Paper: Protein kinase A fuels positive feedback loops during Th1 cell differentiation. Jinfang Zhu, et al. Proc Natl Acad Sci U S A. 2025 Nov 24;122(48). PMC12685111, F1
Candidate Homo sapiens genes, from OCR of the figure and alias matching: ADM, IFNG, RAMP3, STAT4, STAT1

Caption: Th1 cell differentiation involves several positive feedback loops consisting of the IL-12-IL-12Rβ2-STAT4-T-bet-Il12rb2 and IFN-γ-STAT1-T-bet-Ifng pathways. The Adm–RAMP3/CRLR–cAMP–PKA–CREB pathway (highlighted), triggered by persistent TCR activation, fuels the IL-12-IL-12Rβ2-STAT4-mediated positive feedback loops at a late stage of Th1 cell differentiation. Solid arrows indicate signal flow and/or positive regulation. Dashed arrows indicate a possible direct gene induction yet to be tested. Key findings reported by Zhao et al. are highlighted by arrows in color
